Reaction class: C1b-C1x:O2b+*-*+C2y:C2b-C2x; C1b-C2x:*-*:C1b+C2b-C1x+C2y; C2b-C2x:*-*:C1b+C2c-C1x+C2y; C2b-C2y:*-C1x:C1b+C2c-C2x+C1c; C2c-C1c:*-*:C1a+C1a+C2b-C1a+C1a+C2y; C2c-C2y:*-*:C1a+C1b+C2b-C1a+C1x+C2x
KEGG reaction class RC02790 (atom-type changes at the reaction centre, the different atoms and the matched atoms)

Substrate-product pairs:
Geranyl diphosphate / gamma-Terpinene

Reactions:
Geranyl diphosphate <=> gamma-Terpinene + Diphosphate (R09969)
